UDP-4-amino-4,6-dideoxy-N-acetyl-beta-L-altrosamine transaminase
Rhea reaction RHEA:82315

Enzyme classification: EC 2.6.1.92, UDP-4-amino-4,6-dideoxy-N-acetyl-beta-L-altrosamine transaminase
Equation: UDP-2-acetamido-4-amino-2,4,6-trideoxy-alpha-D-galactose + 2-oxoglutarate = UDP-2-acetamido-2,6-dideoxy-alpha-D-xylo-hex-4-ulose + L-glutamate
Left side:
- UDP-2-acetamido-4-amino-2,4,6-trideoxy-alpha-D-galactose [UDP-2-acetamido-4-amino-2,4,6-trideoxy-α-D-galactose(1−)]: CHEBI:232291; formula C17H27N4O15P2, charge -1; SMILES CC(=O)N[C@H]1[C@@H](OP(=O)([O-])OP(=O)([O-])OC[C@H]2O[C@@H](n3ccc(=O)[nH]c3=O)[C@H](O)[C@@H]2O)O[C@H](C)[C@H]([NH3+])[C@@H]1O
- 2-oxoglutarate [2-oxoglutarate(2−)]: CHEBI:16810; formula C5H4O5, charge -2; SMILES O=C([O-])CCC(=O)C(=O)[O-]
Right side:
- UDP-2-acetamido-2,6-dideoxy-alpha-D-xylo-hex-4-ulose [UDP-2-acetamido-2,6-dideoxy-α-D-xylo-hex-4-ulose(2−)]: CHEBI:62375; formula C17H23N3O16P2, charge -2; SMILES CC(=O)N[C@H]1[C@@H](OP(=O)([O-])OP(=O)([O-])OC[C@H]2O[C@@H](n3ccc(=O)[nH]c3=O)[C@H](O)[C@@H]2O)O[C@H](C)C(=O)[C@@H]1O
- L-glutamate [L-glutamate(1−)]: CHEBI:29985; formula C5H8NO4, charge -1; SMILES [NH3+][C@@H](CCC(=O)[O-])C(=O)[O-]
Reaction SMILES (left to right): CC(=O)N[C@H]1[C@@H](OP(=O)([O-])OP(=O)([O-])OC[C@H]2O[C@@H](N3C=CC(=O)NC3=O)[C@H](O)[C@@H]2O)O[C@H](C)[C@H]([NH3+])[C@@H]1O.O=C([O-])CCC(=O)C(=O)[O-]>>CC(=O)N[C@H]1[C@@H](OP(=O)([O-])OP(=O)([O-])OC[C@H]2O[C@@H](N3C=CC(=O)NC3=O)[C@H](O)[C@@H]2O)O[C@H](C)C(=O)[C@@H]1O.[NH3+][C@@H](CCC(=O)[O-])C(=O)[O-]
Status: approved, chemically balanced.
Cross-references: MetaCyc RXN-15376

Enzymes curated in Swiss-Prot (1 proteins, 1 organisms):
- Bacillus cereus (strain ATCC 14579 / DSM 31 / CCUG 7414 / JCM 2152 / NBRC 15305 / NCIMB 9373 / NCTC 2599 / NRRL B-3711): pat, L-glutamate:UDP-4-keto-6-deoxy-HexNAc C''-4-aminotransferase (Q814Z4; physiological direction right-to-left; experimental; PMID:25368324)

Literature: PMID:15790564, PMID:25368324
